RHEA:23868: (1-hydroxycyclohexan-1-yl)acetyl-CoA lyase

Enzyme classification: EC 4.1.3.35, (1-hydroxycyclohexan-1-yl)acetyl-CoA lyase
Equation: (1-hydroxycyclohexan-1-yl)acetyl-CoA = cyclohexanone + acetyl-CoA
Left side:
- (1-hydroxycyclohexan-1-yl)acetyl-CoA [(1-hydroxycyclohexyl)acetyl-CoA(4−)]: CHEBI:57311; formula C29H44N7O18P3S, charge -4; SMILES CC(C)(COP(=O)([O-])OP(=O)([O-])OC[C@H]1O[C@@H](n2cnc3c(N)ncnc32)[C@H](O)[C@@H]1OP(=O)([O-])[O-])[C@@H](O)C(=O)NCCC(=O)NCCSC(=O)CC1(O)CCCCC1
Right side:
- cyclohexanone: CHEBI:17854; formula C6H10O, charge 0; SMILES O=C1CCCCC1
- acetyl-CoA [acetyl-CoA(4−)]: CHEBI:57288; formula C23H34N7O17P3S, charge -4; SMILES CC(=O)SCCNC(=O)CCNC(=O)[C@H](O)C(C)(C)COP(=O)([O-])OP(=O)([O-])OC[C@H]1O[C@@H](n2cnc3c(N)ncnc32)[C@H](O)[C@@H]1OP(=O)([O-])[O-]
Reaction SMILES (left to right): CC(C)(COP(=O)([O-])OP(=O)([O-])OC[C@H]1O[C@@H](N2C=NC3=C2N=CN=C3N)[C@H](O)[C@@H]1OP(=O)([O-])[O-])[C@@H](O)C(=O)NCCC(=O)NCCSC(=O)CC1(O)CCCCC1>>O=C1CCCCC1.CC(=O)SCCNC(=O)CCNC(=O)[C@H](O)C(C)(C)COP(=O)([O-])OP(=O)([O-])OC[C@H]1O[C@@H](N2C=NC3=C2N=CN=C3N)[C@H](O)[C@@H]1OP(=O)([O-])[O-]
Status: approved, chemically balanced.
Gene Ontology function: GO:0047446 (1-hydroxycyclohexan-1-yl)acetyl-CoA lyase activity
Cross-references: MetaCyc 4.1.3.35-RXN; KEGG R02232

Literature: PMID:7076617
